# dimethylallyl-diphosphate:dimethylallyl-diphosphate dimethylallyltransferase (lavandulyl-diphosphate-forming)
KEGG reaction R08950

Equation:
2 Dimethylallyl diphosphate <=> Diphosphate + Lavandulyl diphosphate

Compounds:
* Diphosphate (C00013, H4P2O7)
* Dimethylallyl diphosphate (C00235, C5H12O7P2)
* Lavandulyl diphosphate (C18052, C10H20O7P2)

Substrate-product pairs:
* Dimethylallyl diphosphate / Lavandulyl diphosphate (RC02386)

Enzymes:
* lavandulyl diphosphate synthase (EC 2.5.1.69)

Cross-references:
* RHEA: 21679
